A KEGG ortholog group

## Functional classification
* KEGG Orthology (KO) > Not Included in Pathway or Brite > Unclassified: metabolism > Enzymes with EC numbers
* Enzymes > 4. Lyases > 4.2  Carbon-oxygen lyases > 4.2.3  Acting on phosphates > 4.2.3.157  this ortholog

Name of this ortholog: (+)-isoafricanol synthase
KEGG ortholog K23043
EC: 4.2.3.157

## References
* Riclea R et al. Identification of isoafricanol and its terpene cyclase in Streptomyces violaceusniger using CLSA-NMR. Chem Commun (Camb) 50:4228-30 (2014) doi:10.1039/c4cc00177j
